Text mining of the figure suggests these Homo sapiens genes: IFNG, IFNGR1, STAT1, CD4, IL4

Caption: Immune dysfunction induced by pGSN. A chemoresistant ovarian cancer cell-derived exosomal pGSN causes CD8+ T cells to undergo apoptosis via caspase-3 activation. Apoptosis is not induced in CD4+ T cells by pGSN. CD4+ T cells secreted more IL-4, polarized to type 2 helper cells. IFNγ activates the IFNGR1/JAK/STAT1 pathway, decreasing the intracellular GSH levels. pGSN depletes CD8+ T cells and reduces IFNγ secretion. Thus, GSH production in ovarian cancer was increased and contributes to chemoresistance. Exosomal pGSN induces caspase-3 activation and apoptosis of M1 macrophages, which leads to decreased iNOS secretion. Furthermore, pGSN increases GSH content in ovarian cancer cells via decreased iNOS production in M1 macrophages, contributing to chemotherapy resistance. Abbreviations: pGSN, plasma gelsolin; IL-4, interleukin 4; IFNγ, Interferon gamma; IFNGR1, interferon gamma receptor 1; JAK, janus kinase; STAT1, signal transducer and activator of transcription 1; GSH, glutathione; iNOS, inducible nitric oxide synthase. Figure designed using BioRender.
Paper: Exosomal Plasma Gelsolin Is an Immunosuppressive Mediator in the Ovarian Tumor Microenvironment and a Determinant of Chemoresistance. Toshimichi Onuma, et al. Cells. 2022 Oct;11(20):3305. PMC9600545, F4
Pathway figure: Exosomal Plasma Gelsolin Is an Immunosuppressive Mediator in the Ovarian Tumor Microenvironment and a Determinant of Chemoresistance
